MNXR104338: D-serine deaminase

Reaction: pyruvate + NH4(+) = D-serine
Mass and charge balanced.
EC numbers: 4.3.1.15 (diaminopropionate ammonia-lyase); 4.3.1.18 (D-serine ammonia-lyase)

The same reaction in each source database:
- BiGG SERD_D (D-serine deaminase): Ammonium + Pyruvate = D-Serine
- KEGG R00221 (D-serine ammonia-lyase): D-Serine <=> Pyruvate + Ammonia
- MetaCyc DSERDEAM-RXN: D-serine => pyruvate + ammonium
- Rhea 13977: D-serine = pyruvate + NH4(+)
- SABIO-RK 746: D-Serine = Pyruvate + NH3
- ModelSEED rxn00166 (D-serine ammonia-lyase; D-hydroxy amino acid dehydratase; D-hydroxyaminoacid dehydratase; D-serine ammonia-lyase (pyruvate-forming); D-serine deaminase; D-serine dehydrase; D-serine dehydratase (deaminating); D-serine hydro-lyase (deaminating); D-serine hydrolase; R00221; d-serine dehydratase): D-Serine = NH3 + Pyruvate
- ModelSEED rxn30060 (D-serine deaminase; D-hydroxy amino acid dehydratase; D-hydroxyaminoacid dehydratase; D-serine ammonia-lyase; D-serine ammonia-lyase (pyruvate-forming); D-serine dehydrase; D-serine dehydratase (deaminating); D-serine hydro-lyase (deaminating); D-serine hydrolase; SERD_D; d-serine dehydratase): D-Serine = NH3 + Pyruvate
- ModelSEED rxn32727 (D-serine ammonia-lyase; D-hydroxy amino acid dehydratase; D-hydroxyaminoacid dehydratase; D-serine ammonia-lyase (pyruvate-forming); D-serine deaminase; D-serine dehydrase; D-serine dehydratase (deaminating); D-serine hydro-lyase (deaminating); D-serine hydrolase; d-serine dehydratase; rxn268_p): D-Serine = NH3 + Pyruvate
- VMH SERD_D: D-serine => Ammonium + Pyruvate
